Curated chemical-gene interactions, Comparative Toxicogenomics Database
Organism: Gallus gallus

Interactions in context:
- the compound inhibits the reaction [Triiodothyronine results in increased expression of THRA mRNA] (PMID 30716354)

Compound: beauvericin (MeSH C004456)
